# L-365260
KEGG compound C15026
Also called: N-[(3R)-2,3-Dihydro-1-methyl-2-oxo-5-phenyl-1H-1,4-benzodiazepin-3-yl]-N'-(3-methylphenyl)urea

[Properties]
- Formula: C24H22N4O2
- Exact mass: 398.1743
- Mol weight: 398.46

[Pathways]
- Benzodiazepine family (map07117)

[Cross-references]
- CAS: 118101-09-0
- PubChem: 17396023
- ChEBI: 79548
- J-GLOBAL: J258.436K
